GGT6 (Homo sapiens): relations recorded in Comparative Toxicogenomics Database
This database curates links between chemicals and genes. Its gene-to-gene pairs are inferred by rule, often only because both genes are linked to the same chemical, so the cited papers may not show a direct effect.

GGT6 has its expression controlled by TGFB1 [PMID 30165855].
GGT6 is affected by 17beta-estradiol [PMID 21185374, 30165855]; Arsenic [PMID 32525701]; CGP 52608 [PMID 28238834]; benzo[a]pyrene [PMID 27901495]; butanal [PMID 26079696]; cannabidiol [PMID 33244087]; copper(II) sulfate [PMID 19549813]; paracetamol [PMID 26690555]; sodium arsenite [PMID 34032870]; urethane [PMID 28818685]; valproic acid [PMID 29154799].
GGT6 is in a complex with RORA.